# TGFBR1 (transforming growth factor beta receptor 1)

Organism: Homo sapiens
Source: iPTMnet

Substrates (phosphorylation sites) (6):
- EEF1A1 (eukaryotic translation elongation factor 1 alpha 1): S300 (neXtProt); S300 (SIGNOR); S300 (UniProt); PMID 20832312
- ENG (endoglin): S646 (neXtProt); S649 (neXtProt); PMID 20042635
- SMAD1 (SMAD family member 1): S462 (HPRD); S463 (HPRD); S465 (HPRD); PMID 10085121, 9136927, 9748228, 19651622
- SMAD2 (SMAD family member 2): S464 (HPRD); S465 (HPRD); S467 (HPRD); S464 (neXtProt); S465 (neXtProt); S467 (neXtProt); S465 (UniProt); S467 (UniProt); PMID 9346908, 9892009, 8980228, 23478445
- SMAD3 (SMAD family member 3): S422 (neXtProt); S423 (neXtProt); S425 (neXtProt); PMID 9380693
- TP63 (tumor protein p63): S160 (SIGNOR); S68 (SIGNOR); PMID 23166821
